# Aeromonas phage DNA polymerase exonuclease subunit
KEGG ortholog K27630
